Text mining of the figure suggests these Homo sapiens genes: CBS, HTT, CHKA, MAK, CFH, GLRA2, FXN

Caption: For clarity, proteins and metabolites are presented with different geometric shapes in the relevant network in cortex (A) or hippocampus (B). Metabolite symbols with red were up-regulated while green were down-regulated. Proteins and treatment unrelated metabolites are shown as clear. Dotted lines show indirect interactions or regulations between the two parties, while solid lines show direct physical interactions (such as binding) of the two parties.
Paper: Metabolomic Analysis Reveals Metabolic Disturbance in the Cortex and Hippocampus of Subchronic MK-801 Treated Rats. Liya Sun, et al. PLoS One. 2013;8(4):e60598. PMC3618452, F3
Pathway figure: Metabolomic Analysis Reveals Metabolic Disturbance in the Cortex and Hippocampus of Subchronic MK-801 Treated Rats
